3-hydroxy-3-(4-hydroxy-3-methoxyphenyl)propanoyl-CoA = vanillin + acetyl-CoA
Rhea reaction RHEA:18725

Left side:
- 3-hydroxy-3-(4-hydroxy-3-methoxyphenyl)propanoyl-CoA [3-hydroxy-3-(4-hydroxy-3-methoxyphenyl)propanoyl-CoA(4−)]: CHEBI:58004; formula C31H42N7O20P3S, charge -4; SMILES COc1cc(C(O)CC(=O)SCCNC(=O)CCNC(=O)[C@H](O)C(C)(C)COP(=O)([O-])OP(=O)([O-])OC[C@H]2O[C@@H](n3cnc4c(N)ncnc43)[C@H](O)[C@@H]2OP(=O)([O-])[O-])ccc1O
Right side:
- vanillin: CHEBI:18346; formula C8H8O3, charge 0; SMILES COc1cc(C=O)ccc1O
- acetyl-CoA [acetyl-CoA(4−)]: CHEBI:57288; formula C23H34N7O17P3S, charge -4; SMILES CC(=O)SCCNC(=O)CCNC(=O)[C@H](O)C(C)(C)COP(=O)([O-])OP(=O)([O-])OC[C@H]1O[C@@H](n2cnc3c(N)ncnc32)[C@H](O)[C@@H]1OP(=O)([O-])[O-]
Reaction SMILES (left to right): COC1=CC(C(O)CC(=O)SCCNC(=O)CCNC(=O)[C@H](O)C(C)(C)COP(=O)([O-])OP(=O)([O-])OC[C@H]2O[C@@H](N3C=NC4=C3N=CN=C4N)[C@H](O)[C@@H]2OP(=O)([O-])[O-])=CC=C1O>>[H]C(=O)C1=CC(OC)=C(O)C=C1.CC(=O)SCCNC(=O)CCNC(=O)[C@H](O)C(C)(C)COP(=O)([O-])OP(=O)([O-])OC[C@H]1O[C@@H](N2C=NC3=C2N=CN=C3N)[C@H](O)[C@@H]1OP(=O)([O-])[O-]
Status: approved, chemically balanced.
Cross-references: MetaCyc 4.1.2.41-RXN; KEGG R05773
Comment: RHEA:18725 part of RHEA:62412

Enzymes curated in Swiss-Prot (1 proteins, 1 organisms):
- Pseudomonas fluorescens: Hydroxycinnamoyl-CoA hydratase-lyase (O69762; physiological direction left-to-right; experimental; PMID:10222033, PMID:9461612)

Literature: PMID:10543794, PMID:23840666, PMID:6870241, PMID:18479250, PMID:22328668, PMID:9611814, PMID:9461612
